Organism: Oryza sativa
Source: GreenCells
Tissue: tissue not stated

Published markers (1):
- LOC_Os10g40960: -; PCMDB

Cell type: Sclerenchyma cell, tissue not stated
